Air Pollutants (part 68 of 72)
Homo sapiens, Comparative Toxicogenomics Database, MeSH D000393

- [Air Pollutants results in increased abundance of Particulate Matter] which results in increased expression of ZFPL1 mRNA (PMID 38156290)
- [Air Pollutants results in increased abundance of Particulate Matter] which results in decreased expression of ZFPM2 mRNA (PMID 37586242)
- [Air Pollutants results in increased abundance of Ozone] which affects the expression of ZFX mRNA (PMID 35430440)
- [Air Pollutants results in increased abundance of [Acrolein co-treated with methacrylaldehyde co-treated with alpha-pinene co-treated with Ozone]] which affects the expression of ZFYVE19 mRNA (PMID 32699268)
- [Air Pollutants results in increased abundance of [Acrolein co-treated with methacrylaldehyde co-treated with alpha-pinene co-treated with Ozone]] which results in decreased expression of and results in increased oxidation of ZFYVE26 mRNA (PMID 32699268)
- [Air Pollutants results in increased abundance of [Acrolein co-treated with methacrylaldehyde co-treated with alpha-pinene co-treated with Ozone]] which results in decreased expression of ZFYVE27 mRNA (PMID 32699268)
- [Smoke results in increased abundance of Air Pollutants] which results in increased expression of ZFYVE27 mRNA (PMID 38245732)
- [[Coal results in increased abundance of Smoke] which results in increased abundance of Air Pollutants] which results in decreased expression of ZFYVE9 mRNA (PMID 26468118)
- [Air Pollutants results in increased abundance of Particulate Matter] which results in decreased expression of ZG16 mRNA (PMID 38200189)
- [Air Pollutants results in increased abundance of Particulate Matter] which results in decreased expression of ZG16B mRNA (PMID 38156290)
- [Air Pollutants results in increased abundance of [Acrolein co-treated with methacrylaldehyde co-treated with alpha-pinene co-treated with Ozone]] which results in increased oxidation of ZGPAT mRNA (PMID 32699268)
- [Air Pollutants results in increased abundance of Ozone] which affects the expression of ZGPAT mRNA (PMID 35430440)
- [Air Pollutants results in increased abundance of Particulate Matter] which results in decreased expression of ZHX1 mRNA (PMID 37586242)
- [Air Pollutants results in increased abundance of Ozone] which affects the expression of ZHX1-C8ORF76 mRNA (PMID 35430440)
- [Air Pollutants results in increased abundance of [Acrolein co-treated with methacrylaldehyde co-treated with alpha-pinene co-treated with Ozone]] which results in decreased expression of ZHX3 mRNA (PMID 32699268)
- [Air Pollutants results in increased abundance of Particulate Matter] which results in decreased expression of ZHX3 mRNA (PMID 38156290)
- [Air Pollutants results in increased abundance of Particulate Matter] which results in increased expression of ZIC5 mRNA (PMID 37586242)
- [Air Pollutants results in increased abundance of Particulate Matter] which results in decreased expression of ZKSCAN4 mRNA (PMID 37586242)
- [Air Pollutants results in increased abundance of Ozone] which affects the expression of ZKSCAN8 mRNA (PMID 35430440)
- [Air Pollutants results in increased abundance of Particulate Matter] which results in increased expression of ZKSCAN8 mRNA (PMID 38156290)
- [Air Pollutants results in increased abundance of Particulate Matter] which results in increased expression of ZKSCAN8P1 mRNA (PMID 38156290)
- [Air Pollutants results in increased abundance of [Acrolein co-treated with methacrylaldehyde co-treated with alpha-pinene co-treated with Ozone]] which results in increased oxidation of ZMAT2 mRNA (PMID 32699268)
- [Air Pollutants results in increased abundance of [Acrolein co-treated with methacrylaldehyde co-treated with alpha-pinene co-treated with Ozone]] which results in increased oxidation of ZMIZ2 mRNA (PMID 32699268)
- [Air Pollutants results in increased abundance of Ozone] which affects the expression of ZMPSTE24 mRNA (PMID 35430440)
- [Air Pollutants results in increased abundance of Particulate Matter] which results in decreased expression of ZMPSTE24 mRNA (PMID 37586242)
- [Air Pollutants results in increased abundance of Ozone] which affects the expression of ZMYM1 mRNA (PMID 35430440)
- [Air Pollutants results in increased abundance of Particulate Matter] which results in decreased expression of ZMYM1 mRNA (PMID 37586242)
- [Air Pollutants results in increased abundance of [Acrolein co-treated with methacrylaldehyde co-treated with alpha-pinene co-treated with Ozone]] which results in increased oxidation of ZMYM3 mRNA (PMID 32699268)
- [Air Pollutants results in increased abundance of Particulate Matter] which results in decreased expression of ZMYM3 mRNA (PMID 38156290)
- [Air Pollutants results in increased abundance of Particulate Matter] which results in decreased expression of ZMYM4 mRNA (PMID 37586242)
- [Air Pollutants results in increased abundance of [Acrolein co-treated with methacrylaldehyde co-treated with alpha-pinene co-treated with Ozone]] which results in decreased expression of ZMYM5 mRNA (PMID 32699268)
- [Air Pollutants results in increased abundance of Particulate Matter analog] which results in decreased expression of ZMYND10 mRNA (PMID 38156290)
- [Air Pollutants results in increased abundance of Particulate Matter] which results in decreased expression of ZMYND10 mRNA (PMID 38156290)
- [Smoke results in increased abundance of Air Pollutants] which results in increased expression of ZMYND10 mRNA (PMID 38245732)
- [Smoke results in increased abundance of Air Pollutants] which results in increased expression of ZMYND12 mRNA (PMID 38245732)
- [Air Pollutants results in increased abundance of Ozone] which affects the expression of ZMYND15 mRNA (PMID 35430440)
- [Air Pollutants results in increased abundance of [Acrolein co-treated with methacrylaldehyde co-treated with alpha-pinene co-treated with Ozone]] which results in decreased expression of ZMYND8 mRNA (PMID 32699268)
- [Air Pollutants results in increased abundance of Particulate Matter analog] which results in decreased expression of ZMYND8 mRNA (PMID 38156290)
- [Air Pollutants results in increased abundance of Particulate Matter] which results in decreased expression of ZMYND8 mRNA (PMID 38156290)
- [Air Pollutants results in increased abundance of Ozone] which affects the expression of ZNF101 mRNA (PMID 35430440)
- [Air Pollutants results in increased abundance of Particulate Matter] which results in decreased expression of ZNF112 mRNA (PMID 37586242)
- [Air Pollutants results in increased abundance of Particulate Matter] which results in increased expression of ZNF114 mRNA (PMID 38156290)
- [Air Pollutants results in increased abundance of [Acrolein co-treated with methacrylaldehyde co-treated with alpha-pinene co-treated with Ozone]] which results in decreased expression of ZNF12 mRNA (PMID 32699268)
- [Air Pollutants results in increased abundance of Ozone] which affects the expression of ZNF121 mRNA (PMID 35430440)
- [[Coal results in increased abundance of Smoke] which results in increased abundance of Air Pollutants] which results in decreased expression of ZNF134 mRNA (PMID 26468118)
- [[Coal results in increased abundance of Smoke] which results in increased abundance of Air Pollutants] which results in decreased expression of ZNF138 mRNA (PMID 26468118)
- [Air Pollutants results in increased abundance of Particulate Matter] which results in decreased expression of ZNF140 mRNA (PMID 37586242)
- [Air Pollutants results in increased abundance of Particulate Matter] which results in increased expression of ZNF140 mRNA (PMID 38156290)
- [[Coal results in increased abundance of Smoke] which results in increased abundance of Air Pollutants] which results in increased expression of ZNF142 mRNA (PMID 26468118)
- [[Coal results in increased abundance of Smoke] which results in increased abundance of Air Pollutants] which results in decreased expression of ZNF146 mRNA (PMID 26468118)
- [Air Pollutants results in increased abundance of Particulate Matter] which results in increased expression of ZNF165 mRNA (PMID 38156290)
- [Air Pollutants results in increased abundance of Ozone] which affects the expression of ZNF17 mRNA (PMID 35430440)
- [Air Pollutants results in increased abundance of [Acrolein co-treated with methacrylaldehyde co-treated with alpha-pinene co-treated with Ozone]] which results in decreased expression of ZNF180 mRNA (PMID 32699268)
- [Air Pollutants results in increased abundance of Particulate Matter] which results in decreased expression of ZNF180 mRNA (PMID 37586242)
- [Air Pollutants results in increased abundance of Particulate Matter] which results in decreased expression of ZNF184 mRNA (PMID 37586242)
- [Air Pollutants results in increased abundance of [Acrolein co-treated with methacrylaldehyde co-treated with alpha-pinene co-treated with Ozone]] which results in increased expression of ZNF185 mRNA (PMID 32699268)
- [Air Pollutants results in increased abundance of Particulate Matter] which results in increased expression of ZNF185 mRNA (PMID 38156290)
- [Air Pollutants results in increased abundance of Particulate Matter] which results in decreased expression of ZNF189 mRNA (PMID 37586242)
- [Air Pollutants results in increased abundance of Particulate Matter] which results in decreased expression of ZNF2 mRNA (PMID 37586242)
- [Air Pollutants results in increased abundance of Particulate Matter] which results in decreased expression of ZNF200 mRNA (PMID 37586242)
- [Air Pollutants results in increased abundance of Particulate Matter] which results in increased expression of ZNF202 mRNA (PMID 38156290)
- [Air Pollutants results in increased abundance of Particulate Matter] which results in increased expression of ZNF205 mRNA (PMID 38156290)
- [Air Pollutants results in increased abundance of [Acrolein co-treated with methacrylaldehyde co-treated with alpha-pinene co-treated with Ozone]] which results in increased expression of ZNF211 mRNA (PMID 32699268)
- [Air Pollutants results in increased abundance of Particulate Matter] which results in increased expression of ZNF213 mRNA (PMID 38156290)
- [Air Pollutants results in increased abundance of [Acrolein co-treated with methacrylaldehyde co-treated with alpha-pinene co-treated with Ozone]] which results in increased oxidation of ZNF215 mRNA (PMID 32699268)
- [Air Pollutants results in increased abundance of Particulate Matter] which results in decreased expression of ZNF217 mRNA (PMID 37586242)
- [Air Pollutants results in increased abundance of [Acrolein co-treated with methacrylaldehyde co-treated with alpha-pinene co-treated with Ozone]] which results in increased oxidation of ZNF219 mRNA (PMID 32699268)
- [Air Pollutants results in increased abundance of Particulate Matter] which results in decreased expression of ZNF219 mRNA (PMID 38156290)
- [Air Pollutants results in increased abundance of Particulate Matter] which results in decreased expression of ZNF22 mRNA (PMID 37586242)
- [Smoke results in increased abundance of Air Pollutants] which results in decreased expression of ZNF223 mRNA (PMID 38245732)
- [Air Pollutants results in increased abundance of [Acrolein co-treated with methacrylaldehyde co-treated with alpha-pinene co-treated with Ozone]] which results in increased oxidation of ZNF224 mRNA (PMID 32699268)
- [[Coal results in increased abundance of Smoke] which results in increased abundance of Air Pollutants] which results in decreased expression of ZNF225 mRNA (PMID 26468118)
- [Air Pollutants results in increased abundance of Ozone] which affects the expression of ZNF226 mRNA (PMID 35430440)
- [Air Pollutants results in increased abundance of [Acrolein co-treated with methacrylaldehyde co-treated with alpha-pinene co-treated with Ozone]] which results in decreased expression of ZNF227 mRNA (PMID 32699268)
- [Air Pollutants results in increased abundance of Ozone] which affects the expression of ZNF227 mRNA (PMID 35430440)
- [Air Pollutants results in increased abundance of Particulate Matter] which results in increased expression of ZNF22-AS1 mRNA (PMID 38156290)
- [Air Pollutants results in increased abundance of [Acrolein co-treated with methacrylaldehyde co-treated with alpha-pinene co-treated with Ozone]] which results in increased expression of ZNF23 mRNA (PMID 32699268)
- [Air Pollutants results in increased abundance of Particulate Matter] which results in decreased expression of ZNF230-DT mRNA (PMID 38156290)
- [Air Pollutants results in increased abundance of Particulate Matter] which results in decreased expression of ZNF232 mRNA (PMID 37586242)
- [Air Pollutants results in increased abundance of Particulate Matter] which results in decreased expression of ZNF233 mRNA (PMID 38156290)
- [Air Pollutants results in increased abundance of Ozone] which affects the expression of ZNF239 mRNA (PMID 35430440)
- [Air Pollutants results in increased abundance of Particulate Matter] which results in decreased expression of ZNF239 mRNA (PMID 37586242)
- [[Coal results in increased abundance of Smoke] which results in increased abundance of Air Pollutants] which results in increased expression of ZNF239 mRNA (PMID 26468118)
- [Air Pollutants results in increased abundance of [Acrolein co-treated with methacrylaldehyde co-treated with alpha-pinene co-treated with Ozone]] which results in increased oxidation of ZNF24 mRNA (PMID 32699268)
- [Air Pollutants results in increased abundance of Ozone] which affects the expression of ZNF24 mRNA (PMID 35430440)
- [[Coal results in increased abundance of Smoke] which results in increased abundance of Air Pollutants] which results in decreased expression of ZNF24 mRNA (PMID 26468118)
- [Air Pollutants results in increased abundance of Particulate Matter] which results in decreased expression of ZNF25 mRNA (PMID 37586242)
- [Air Pollutants results in increased abundance of Ozone] which affects the expression of ZNF253 mRNA (PMID 35430440)
- [Air Pollutants results in increased abundance of [Acrolein co-treated with methacrylaldehyde co-treated with alpha-pinene co-treated with Ozone]] which results in increased expression of ZNF256 mRNA (PMID 32699268)
- [Air Pollutants results in increased abundance of Ozone] which affects the expression of ZNF260 mRNA (PMID 35430440)
- [Air Pollutants results in increased abundance of Particulate Matter] which results in decreased expression of ZNF260 mRNA (PMID 37586242)
- [Air Pollutants results in increased abundance of [Acrolein co-treated with methacrylaldehyde co-treated with alpha-pinene co-treated with Ozone]] which results in decreased expression of ZNF264 mRNA (PMID 32699268)
- [Air Pollutants results in increased abundance of Particulate Matter] which results in increased expression of ZNF264 mRNA (PMID 38156290)
- [Air Pollutants results in increased abundance of Particulate Matter] which results in decreased expression of ZNF267 mRNA (PMID 37586242)
- [Air Pollutants results in increased abundance of [Acrolein co-treated with methacrylaldehyde co-treated with alpha-pinene co-treated with Ozone]] which results in increased expression of ZNF268 mRNA (PMID 32699268)
- [Air Pollutants results in increased abundance of Particulate Matter] which results in decreased expression of ZNF268 mRNA (PMID 37586242)
- [Smoke results in increased abundance of Air Pollutants] which results in decreased expression of ZNF268 mRNA (PMID 38245732)
- [[Coal results in increased abundance of Smoke] which results in increased abundance of Air Pollutants] which results in decreased expression of ZNF271 mRNA (PMID 26468118)
- [Air Pollutants results in increased abundance of Particulate Matter] which results in decreased expression of ZNF271P mRNA (PMID 37586242)
- [[Coal results in increased abundance of Smoke] which results in increased abundance of Air Pollutants] which results in decreased expression of ZNF273 mRNA (PMID 26468118)
- [Air Pollutants results in increased abundance of Ozone] which affects the expression of ZNF28 mRNA (PMID 35430440)
- [Air Pollutants results in increased abundance of Particulate Matter analog] which results in increased expression of ZNF280B mRNA (PMID 38156290)
- [Air Pollutants results in increased abundance of Particulate Matter] which results in increased expression of ZNF280B mRNA (PMID 38156290)
- [Air Pollutants results in increased abundance of Particulate Matter] which results in decreased expression of ZNF280C mRNA (PMID 37586242)
- [Air Pollutants results in increased abundance of Particulate Matter] which results in increased expression of ZNF280C mRNA (PMID 38156290)
- [Air Pollutants results in increased abundance of Particulate Matter] which results in decreased expression of ZNF281 mRNA (PMID 37586242)
- [Air Pollutants results in increased abundance of Ozone] which affects the expression of ZNF284 mRNA (PMID 35430440)
- [Air Pollutants results in increased abundance of Particulate Matter] which results in decreased expression of ZNF284 mRNA (PMID 37586242)
- [Air Pollutants results in increased abundance of Particulate Matter] which results in decreased expression of ZNF285 mRNA (PMID 37586242)
- [Air Pollutants results in increased abundance of Particulate Matter analog] which results in increased expression of ZNF286A mRNA (PMID 38156290)
- [Air Pollutants results in increased abundance of Particulate Matter] which results in increased expression of ZNF286A mRNA (PMID 38156290)
- [Smoke results in increased abundance of Air Pollutants] which results in increased expression of ZNF295-AS1 mRNA (PMID 38245732)
- [Air Pollutants results in increased abundance of [Acrolein co-treated with methacrylaldehyde co-treated with alpha-pinene co-treated with Ozone]] which results in decreased expression of ZNF296 mRNA (PMID 32699268)
- [Air Pollutants results in increased abundance of Particulate Matter] which results in increased expression of ZNF296 mRNA (PMID 37586242)
- [Air Pollutants results in increased abundance of [Acrolein co-treated with methacrylaldehyde co-treated with alpha-pinene co-treated with Ozone]] which results in increased oxidation of ZNF30 mRNA (PMID 32699268)
- [Air Pollutants results in increased abundance of Particulate Matter] which results in decreased expression of ZNF300 mRNA (PMID 37586242)
- [Air Pollutants results in increased abundance of Particulate Matter] which results in decreased expression of ZNF304 mRNA (PMID 37586242)
- [Air Pollutants results in increased abundance of Particulate Matter analog] which results in increased expression of ZNF311 mRNA (PMID 38156290)
- [Air Pollutants results in increased abundance of Particulate Matter] which results in increased expression of ZNF311 mRNA (PMID 38156290)
- [Air Pollutants results in increased abundance of Ozone] which affects the expression of ZNF316 mRNA (PMID 35430440)
- [Air Pollutants results in increased abundance of Particulate Matter] which results in increased expression of ZNF316 mRNA (PMID 37586242, 38156290)
- [Air Pollutants results in increased abundance of Particulate Matter] which results in increased expression of ZNF319 mRNA (PMID 38156290)
- [Air Pollutants results in increased abundance of Particulate Matter] which results in decreased expression of ZNF32 mRNA (PMID 37586242)
- [Air Pollutants results in increased abundance of Ozone] which affects the expression of ZNF320 mRNA (PMID 35430440)
- [Air Pollutants results in increased abundance of Particulate Matter] which results in decreased expression of ZNF320 mRNA (PMID 37586242)
- [Air Pollutants results in increased abundance of Particulate Matter] which results in decreased expression of ZNF329 mRNA (PMID 37586242)
- [Air Pollutants results in increased abundance of Particulate Matter] which results in increased expression of ZNF329 mRNA (PMID 38156290)
- [Air Pollutants results in increased abundance of Particulate Matter] which results in increased expression of ZNF330 mRNA (PMID 38156290)
- [Air Pollutants results in increased abundance of Particulate Matter] which results in increased expression of ZNF331 mRNA (PMID 37586242)
- [Air Pollutants results in increased abundance of Particulate Matter] which results in increased expression of ZNF333 mRNA (PMID 38156290)
- [[Coal results in increased abundance of Smoke] which results in increased abundance of Air Pollutants] which results in decreased expression of ZNF33B mRNA (PMID 26468118)
- [Air Pollutants results in increased abundance of Particulate Matter] which results in decreased expression of ZNF341 mRNA (PMID 38156290)
- [Smoke results in increased abundance of Air Pollutants] which results in decreased expression of ZNF345 mRNA (PMID 38245732)
- [Air Pollutants results in increased abundance of Particulate Matter] which results in decreased expression of ZNF347 mRNA (PMID 37586242)
- [Smoke results in increased abundance of Air Pollutants] which results in decreased expression of ZNF347 mRNA (PMID 38245732)
- [[Coal results in increased abundance of Smoke] which results in increased abundance of Air Pollutants] which results in decreased expression of ZNF35 mRNA (PMID 26468118)
- [Air Pollutants results in increased abundance of Particulate Matter] which results in decreased expression of ZNF354A mRNA (PMID 37586242)
- [Air Pollutants results in increased abundance of Particulate Matter] which results in increased expression of ZNF354A mRNA (PMID 38156290)
- [Air Pollutants results in increased abundance of Particulate Matter] which results in increased expression of ZNF358 mRNA (PMID 37586242)
- [Air Pollutants results in increased abundance of Particulate Matter] which results in decreased expression of ZNF367 mRNA (PMID 37586242)
- [Air Pollutants results in increased abundance of Particulate Matter] which results in increased expression of ZNF382 mRNA (PMID 38156290)
- [Air Pollutants results in increased abundance of Particulate Matter analog] which results in decreased expression of ZNF385A mRNA (PMID 38156290)
- [Air Pollutants results in increased abundance of Particulate Matter] which results in decreased expression of ZNF385A mRNA (PMID 38156290)
- [Air Pollutants results in increased abundance of Particulate Matter] which results in increased expression of ZNF385A mRNA (PMID 37586242)
- [Air Pollutants results in increased abundance of Particulate Matter] which results in decreased expression of ZNF385D mRNA (PMID 38156290)
- [Air Pollutants results in increased abundance of Ozone] which affects the expression of ZNF394 mRNA (PMID 35430440)
- [Air Pollutants results in increased abundance of Particulate Matter] which results in decreased expression of ZNF395 mRNA (PMID 38156290)
- [Air Pollutants results in increased abundance of Particulate Matter] which results in decreased expression of ZNF404 mRNA (PMID 37586242)
- [Air Pollutants results in increased abundance of Ozone] which affects the expression of ZNF407 mRNA (PMID 35430440)
- [Air Pollutants results in increased abundance of Particulate Matter] which results in decreased expression of ZNF407-AS1 mRNA (PMID 37586242)
- [Air Pollutants results in increased abundance of [Acrolein co-treated with methacrylaldehyde co-treated with alpha-pinene co-treated with Ozone]] which results in increased oxidation of ZNF410 mRNA (PMID 32699268)
- [Air Pollutants results in increased abundance of Particulate Matter] which results in decreased expression of ZNF410 mRNA (PMID 37586242)
- [Air Pollutants results in increased abundance of Ozone] which affects the expression of ZNF414 mRNA (PMID 35430440)
- [Air Pollutants results in increased abundance of Particulate Matter] which results in increased expression of ZNF414 mRNA (PMID 37586242)
- [Air Pollutants results in increased abundance of Particulate Matter] which results in decreased expression of ZNF415 mRNA (PMID 37586242)
- [[Coal results in increased abundance of Smoke] which results in increased abundance of Air Pollutants] which results in decreased expression of ZNF416 mRNA (PMID 26468118)
- [Air Pollutants results in increased abundance of [Acrolein co-treated with methacrylaldehyde co-treated with alpha-pinene co-treated with Ozone]] which results in decreased expression of ZNF418 mRNA (PMID 32699268)
- [Air Pollutants results in increased abundance of Ozone] which affects the expression of ZNF419 mRNA (PMID 35430440)
- [Air Pollutants results in increased abundance of Particulate Matter] which results in decreased expression of ZNF420 mRNA (PMID 37586242)
- [Air Pollutants results in increased abundance of Particulate Matter] which results in increased expression of ZNF420 mRNA (PMID 38156290)
- [Air Pollutants results in increased abundance of Ozone] which affects the expression of ZNF426 mRNA (PMID 35430440)
- [Air Pollutants results in increased abundance of Ozone] which affects the expression of ZNF43 mRNA (PMID 35430440)
- [[Coal results in increased abundance of Smoke] which results in increased abundance of Air Pollutants] which results in decreased expression of ZNF430 mRNA (PMID 26468118)
- [Air Pollutants results in increased abundance of Ozone] which affects the expression of ZNF431 mRNA (PMID 35430440)
- [Air Pollutants results in increased abundance of Ozone] which affects the expression of ZNF432 mRNA (PMID 35430440)
- [Air Pollutants results in increased abundance of Particulate Matter] which results in decreased expression of ZNF432 mRNA (PMID 37586242)
- [Air Pollutants results in increased abundance of Particulate Matter] which results in increased expression of ZNF433 mRNA (PMID 38156290)
- [Air Pollutants results in increased abundance of Particulate Matter analog] which results in decreased expression of ZNF433-AS1 mRNA (PMID 38156290)
- [Air Pollutants results in increased abundance of Particulate Matter] which results in decreased expression of ZNF438 mRNA (PMID 38156290)
- [[Coal results in increased abundance of Smoke] which results in increased abundance of Air Pollutants] which results in decreased expression of ZNF44 mRNA (PMID 26468118)
- [Air Pollutants results in increased abundance of Particulate Matter] which results in increased expression of ZNF442 mRNA (PMID 38156290)
- [Air Pollutants results in increased abundance of [Acrolein co-treated with methacrylaldehyde co-treated with alpha-pinene co-treated with Ozone]] which results in decreased expression of and results in increased oxidation of ZNF45 mRNA (PMID 32699268)
- [Air Pollutants results in increased abundance of Ozone] which affects the expression of ZNF45 mRNA (PMID 35430440)
- [Air Pollutants results in increased abundance of Particulate Matter] which results in decreased expression of ZNF45 mRNA (PMID 37586242)
- [Air Pollutants results in increased abundance of [Acrolein co-treated with methacrylaldehyde co-treated with alpha-pinene co-treated with Ozone]] which results in decreased expression of ZNF451 mRNA (PMID 32699268)
- [Air Pollutants results in increased abundance of Particulate Matter] which results in increased expression of ZNF460 mRNA (PMID 37586242)
- [Air Pollutants results in increased abundance of Particulate Matter] which results in increased expression of ZNF461 mRNA (PMID 38156290)
- [Air Pollutants results in increased abundance of Particulate Matter analog] which results in decreased expression of ZNF467 mRNA (PMID 38156290)
- [Air Pollutants results in increased abundance of Particulate Matter] which results in decreased expression of ZNF467 mRNA (PMID 38156290)
- [Air Pollutants results in increased abundance of Particulate Matter] which results in increased expression of ZNF467 mRNA (PMID 37586242)
- [Air Pollutants results in increased abundance of Ozone] which affects the expression of ZNF468 mRNA (PMID 35430440)
- [Air Pollutants results in increased abundance of Particulate Matter] which results in decreased expression of ZNF468 mRNA (PMID 37586242)
- [Air Pollutants results in increased abundance of Particulate Matter analog] which results in increased expression of ZNF469 mRNA (PMID 38156290)
- [Air Pollutants results in increased abundance of Particulate Matter] which results in decreased expression of ZNF469 mRNA (PMID 37586242)
- [Air Pollutants results in increased abundance of Particulate Matter] which results in increased expression of ZNF469 mRNA (PMID 38156290)
- [Air Pollutants results in increased abundance of Particulate Matter] which results in increased expression of ZNF474 mRNA (PMID 37586242)
- [Smoke results in increased abundance of Air Pollutants] which results in increased expression of ZNF474 mRNA (PMID 38245732)
- [Air Pollutants results in increased abundance of [Acrolein co-treated with methacrylaldehyde co-treated with alpha-pinene co-treated with Ozone]] which results in increased oxidation of ZNF480 mRNA (PMID 32699268)
- [Air Pollutants results in increased abundance of Ozone] which affects the expression of ZNF480 mRNA (PMID 35430440)
- [Air Pollutants results in increased abundance of Particulate Matter] which results in increased expression of ZNF484 mRNA (PMID 37586242)
- [Air Pollutants results in increased abundance of [Acrolein co-treated with methacrylaldehyde co-treated with alpha-pinene co-treated with Ozone]] which results in decreased expression of ZNF487 mRNA (PMID 32699268)
- [Air Pollutants results in increased abundance of Particulate Matter] which results in decreased expression of ZNF488 mRNA (PMID 38156290)
- [Air Pollutants results in increased abundance of Ozone] which affects the expression of ZNF490 mRNA (PMID 35430440)
- [[Coal results in increased abundance of Smoke] which results in increased abundance of Air Pollutants] which results in decreased expression of ZNF493 mRNA (PMID 26468118)
- [Air Pollutants results in increased abundance of Particulate Matter] which results in increased expression of ZNF501 mRNA (PMID 38156290)
- [Air Pollutants results in increased abundance of Ozone] which affects the expression of ZNF506 mRNA (PMID 35430440)
